Pentose and glucuronate interconversions in Acetobacter fabarum
Subsystem of Ankrah2021 - Genome scale metabolic model of Drosophila gut microbe Acetobacter fabarum (BioModels MODEL2002040002), a genome-scale metabolic model of Acetobacter fabarum. It holds 5 reactions and 5 genes.

1. ABTOXy
   L-Arabinitol + NADP+ <-> L-Arabinose + H+ + NADPH  (cytoplasm)
   Genes: HK20_04745

2. L-arabinose isomerase, EC 5.3.1.4
   L-Arabinose <-> L-Ribulose  (cytoplasm)
   Genes: fig|1670660.4.peg.2316

3. Xylose isomerase, EC 5.3.1.5
   D-Xylose <-> D-Xylulose  (cytoplasm)
   Genes: HK20_02880

4. UDPglucose 6-dehydrogenase, EC 1.1.1.22
   H2O + 2 NAD+ + UDP glucose -> 3 H+ + 2 NADH + UDP-D-glucuronate  (cytoplasm)
   Genes: HK20_02385

5. 25DOPOX, EC 1.2.1.26
   2,5-Dioxopentanoate + H2O + NADP+ -> 2-Oxoglutarate + 2 H+ + NADPH  (cytoplasm)
   Genes: HK20_02585

Genes: HK20_04745, fig|1670660.4.peg.2316, HK20_02880, HK20_02385, HK20_02585